Human genetics of SARS-CoV-2 infection and critical COVID-19
Human genetics of SARS-CoV-2 infection and critical COVID-19. Trine H. Mogensen. Clin Microbiol Infect. 2022 Nov;28(11):1417-1421. PMC8865963, F1

Major cellular pathways in innate viral sensing and interferon induction in response to SARS-CoV-2 infection. Early after viral infection, viral nucleic acids in the form of single-stranded (ss)RNA or double-stranded (ds)RNA of the viral genome or replication intermediates are recognized by cytosolic or membrane-bound pattern recognition receptors (PRRs). These include the endosomal Toll-like receptors (TLR)3 and TLR7 recognizing dsRNA and ssRNA, respectively. In the cytosol, RIG-I and MDA recognize 5′triphosphorylated RNA species. These events trigger major signalling pathways, most notably governed by and dependent on the transcription factors NF-κB and interferon (IFN) regulatory factors (IRFs), inducing the production of type I IFN and proinflammatory cytokines. Type I IFN acts in an autocrine and paracrine manner by binding to cognate receptors composed of IFNAR1 and IFNAR2 and signal through the JAK-STAT pathway to induce an antiviral program through expression of numerous IFN-stimulated genes. Molecules with known genetic defects conferring susceptibility to SARS-CoV-2 infection as described in the main text are marked with a red asterisk. The figure was generated in Biorender.

Candidate Homo sapiens genes, from OCR of the figure and alias matching: MAVS, IRF3, TBK1, IRF7, TLR3, TLR7, MYD88, IFNAR1, TYK2, JAK1, IFNAR2, STAT1, STAT2
